Possible Homo sapiens genes, matched automatically to the figure's text: PORCN, LRP5, LRP6, APC, CTNNB1, TEF, MYC, SP5
Possible Mus musculus genes, matched automatically to the figure's text: Porcn, Lrp5, Lrp6, Apc, Ctnnb1, Tef, Myc, Sp5, Axin2

Caption: Upon translation and entry into the secretory pathway, Wnt proteins are acylated by Porcn and ushered out of the cell via Wls. In the off-state, a destruction complex composed of multiple proteins targets β-catenin for degradation by the proteasome. In the on-state, Wnt engages a Fzd/Lrp receptor complex leading to the disassembly of the destruction complex and re-localization of some of its components to the cell membrane. As a result, β-catenin is no longer degraded, accumulates in the cytoplasm and enters the nucleus where it associates with the Tcf transcription factors to activate expression of target genes.
Paper: Wnt/β-catenin signaling during early vertebrate neural development. David Brafman, et al. Dev Neurobiol. ;77(11):1239-1259. PMC5819875, F2
Pathway figure: Wnt/Beta-catenin signaling during early vertebrate neural development
